Tridecanal (cpd15641) in ModelSEED biochemistry

formula C13H26O, charge 0, mass 198.0; SMILES CCCCCCCCCCCCC=O; InChIKey BGEHHAVMRVXCGR-UHFFFAOYSA-N

Synonyms: 1-tridecanal; aldehyde 13-13; n-tridecanal; n-tridecylaldehyde; tridecanaldehyde; tridecane aldehyde; tridecyl aldehyde

ChEBI 89816

Formed in:
- H+ + (2R)-2-hydroperoxytetradecanoate => H2O + CO2 + Tridecanal (rxn56537)
Consumed in:
- H2O + NAD + Tridecanal => NADH + 2 H+ + Tridecanoate (rxn09959)